Pentose phosphate pathway in Salmonella newport (strain SL254)

Class: Carbohydrate degradation

Sub-pathway: D-ribulose 5-phosphate from D-glucose 6-phosphate (oxidative stage)
Step 2 of 3: 6-phosphogluconolactonase, gene pgl (SNSL254_A0849), UniProt B4SZI8, EC 3.1.1.31
  6-phospho-D-glucono-1,5-lactone + H2O = 6-phospho-D-gluconate + H(+) [RHEA:12556]
  Evidence for the pathway: by sequence model
